Type: synthetic organic

Targets:
mGlu1 receptor [Grm1] (agonist, full agonist; pKi 5.5-6.1; rat; PMID 12695537, 7690672, 11080213)
mGlu2 receptor [GRM2] (agonist, full agonist; pKi 4.2; human; PMID 10530814)
mGlu2 receptor [Grm2] (agonist, full agonist; pKi 5.0-5.4; rat; PMID 9504391, 10884552)
mGlu3 receptor [GRM3] (agonist, full agonist; pKi 4.7; human; PMID 10530814)
mGlu3 receptor [Grm3] (agonist, full agonist; pKi 4.8; rat; PMID 10884552)
mGlu5 receptor [Grm5] (agonist, full agonist; pIC50 5.7; rat; PMID 11080213)
mGlu6 receptor [Grm6] (agonist, full agonist; pEC50 4.2; rat)
mGlu6 receptor [GRM6] (agonist, full agonist; pEC50 4.7; human; PMID 9144651)
mGlu7 receptor [GRM7] (agonist, full agonist; pKi 3.1; human; PMID 11138847)
mGlu7 receptor [GRM7] (agonist, full agonist; pKi 3.0; human; PMID 11138847)
mGlu8 receptor [Grm8] (agonist, full agonist; pEC50 4.3; rat; PMID 9016353)
mGlu8 receptor [GRM8] (agonist, full agonist; pEC50 4.4; human; PMID 9473604)

Ligand: (1S,3R)-ACPD